Organism: Pseudomonas aeruginosa (strain UCBPP-PA14)

Sub-pathway: D-glycero-alpha-D-manno-heptose 7-phosphate and D-glycero-beta-D-manno-heptose 7-phosphate from sedoheptulose 7-phosphate
Step 1 of 1: Phosphoheptose isomerase, gene gmhA (PA14_57500), UniProt Q02H15, EC 5.3.1.28
  2 D-sedoheptulose 7-phosphate = D-glycero-alpha-D-manno-heptose 7-phosphate + D-glycero-beta-D-manno-heptose 7-phosphate [RHEA:27489]
  Cofactors: Zn(2+)
  Location: Cytoplasm
  Function: Catalyzes the isomerization of sedoheptulose 7-phosphate in D-glycero-D-manno-heptose 7-phosphate.
  Evidence for the pathway: by sequence model

Pathway: D-glycero-D-manno-heptose 7-phosphate biosynthesis (carbohydrate biosynthesis) in Pseudomonas aeruginosa (strain UCBPP-PA14).
